A drug

Properties:
Formula: C234H323N61O128P17S17.17Na
Exact mass: 7495.9693
Mol weight: 7500.93
Type: Nucleotide Antisense oligonucleotide
Sequence: RNA [2'-O-(2-methoxyethyl) ](5'-3') (P-thio) (mU-mC-A-mC-mU-mU-mU-mC-A-mU-A-A-mU-G-mC-mU-G-G)

Efficacy:
Translation inhibitor

Diseases:
Spinal muscular atrophy

Targets:
SMN2 (pre-mRNA intron7)

The drug described above: Nusinersen sodium (JAN)
KEGG drug D10791
Also called: Spinraza (TN)

Classification:
Anatomical Therapeutic Chemical (ATC) classification > M MUSCULO-SKELETAL SYSTEM > M09 OTHER DRUGS FOR DISORDERS OF THE MUSCULO-SKELETAL SYSTEM > M09A OTHER DRUGS FOR DISORDERS OF THE MUSCULO-SKELETAL SYSTEM > M09AX Other drugs for disorders of the musculo-skeletal system > M09AX07 Nusinersen
USP drug classification > Genetic, Enzyme, or Protein Disorder: Replacement, Modifiers, Treatment > Nusinersen
Therapeutic category of drugs in Japan > 1  Agents affecting nervous system and sensory organs > 11  Agents affecting central nervous system > 119  Miscellaneous > 1190  Miscellaneous
Target-based classification of drugs > Not elsewhere classified > Genetic information processing > Spliceosome > SMN2
New drug approvals in the USA [br08319.html] > New molecular entities and new therapeutic biological products
New drug approvals in Europe [br08329.html] > European public assessment reports (EPAR) authorised medicine
New drug approvals in Japan [br08318.html] > Drugs with new active ingredients
New drug approvals in the USA, Europe and Japan [br08328.html] > Approval dates by FDA, EMA and PMDA

Comment:
Treatment of spinal muscular atrophy
Therapeutic category: 1190
ATC code: M09AX07
Chemical structure group: DG02002
Product (DG02002): D10791<JP/US>

Cross-references:
PubChem: 315431340
